Extracellular exchange in Plasmodium berghei
Subsystem of iAM_Pb448, a genome-scale metabolic model of Plasmodium berghei. It holds 92 reactions.
The model file names no subsystems; reactions are grouped by the subsystem or pathway that their identifiers have in BiGG, VMH, KEGG or MetaCyc, so a group may be only a fragment of its pathway.

Boundary reactions, extracellular space, both ways: H2O; Lignoceric acid or tetracosanoicacid C24:0; 4-Hydroxy-benzyl alcohol; Putrescine; Spermidine; Ornithine; Chsterol c; N-Acetyl-D-glucosamine; 4-Aminobenzoate; 4-Amino-5-hydroxymethyl-2-methylpyrimidine; 5-Formyltetrahydrofolate; Hemoglobin; Acetate; Adenine; Adenosine; ADP; L-Alanine; AMP; Arachidonic acid; L-Arginine; L-Asparagine; L-Aspartate; ATP; Calcium; Choline; Chloride; CO2; Co2+; Cytosine; Cu+; Copper; L-Cysteine; Dihydroxyacetone; Dihydropteroate; Fe2+; Folate; Formate; D-Fructose; D-Glucose; L-Glutamine; L-Glutamate; Glycine; Glycerol; Guanosine; Oxidized glutathione; Reduced glutathione; Guanine; H+; L-pipecolic acid; piperidine-2-carboxylic acid; 4-Pyridoxate; Bicarbonate; Hexadecanoate (n-C16:0); L-Histidine; Hypoxanthine; L-Isoleucine; Inosine; Potassium; D-Lactate; L-Lactate; L-Leucine; Lipoate; Linoleic acid (all cis C18:2) n-6; L-Lysine; D-Mannose; L-Methionine; Magnesium; Methylglyoxal; Sodium; Nicotinate; Nicotinamide; Ammonium; Nickel; O2; Octadecanoate (n-C18:0); Octadecenoate (n-C18:1); L-Phenylalanine; Phosphate; (R)-Pantothenate; L-Proline; Pyruvate; Riboflavin; L-Serine; Thiamin; L-Threonine; Thymine; Thymidine; L-Tryptophan; Tetradecanoate (n-C14:0); L-Tyrosine; Uracil; Uridine; L-Valine.